Pathway: pyridoxal 5'-phosphate salvage
Organism: Legionella pneumophila (strain Corby)

Class: Cofactor metabolism

Sub-pathway: pyridoxal 5'-phosphate from pyridoxamine 5'-phosphate
Step 1 of 1: Pyridoxine/pyridoxamine 5'-phosphate oxidase, gene pdxH (LPC_2766), UniProt A5IH19, EC 1.4.3.5
  pyridoxamine 5'-phosphate + O2 + H2O = pyridoxal 5'-phosphate + H2O2 + NH4(+) [RHEA:15817]
  pyridoxine 5'-phosphate + O2 = pyridoxal 5'-phosphate + H2O2 [RHEA:15149]
  Cofactors: FMN
  Evidence for the pathway: by sequence model

Sub-pathway: pyridoxal 5'-phosphate from pyridoxine 5'-phosphate
Step 1 of 1: Pyridoxine/pyridoxamine 5'-phosphate oxidase, gene pdxH (LPC_2766), UniProt A5IH19, EC 1.4.3.5
  pyridoxamine 5'-phosphate + O2 + H2O = pyridoxal 5'-phosphate + H2O2 + NH4(+) [RHEA:15817]
  pyridoxine 5'-phosphate + O2 = pyridoxal 5'-phosphate + H2O2 [RHEA:15149]
  Cofactors: FMN
  Function: Catalyzes the oxidation of either pyridoxine 5'-phosphate (PNP) or pyridoxamine 5'-phosphate (PMP) into pyridoxal 5'-phosphate (PLP).
  Evidence for the pathway: by sequence model
